Organism: Haemophilus influenzae (strain 86-028NP)

Member: tRNA sulfurtransferase, gene thiI (NTHI1694), UniProt Q4QKG3, EC 2.8.1.4
  [ThiI sulfur-carrier protein]-S-sulfanyl-L-cysteine + a uridine in tRNA + 2 reduced [2Fe-2S]-[ferredoxin] + ATP + H(+) = [ThiI sulfur-carrier protein]-L-cysteine + a 4-thiouridine in tRNA + 2 oxidized [2Fe-2S]-[ferredoxin] + AMP + diphosphate [RHEA:24176]
  [ThiS sulfur-carrier protein]-C-terminal Gly-Gly-AMP + S-sulfanyl-L-cysteinyl-[cysteine desulfurase] + AH2 = [ThiS sulfur-carrier protein]-C-terminal-Gly-aminoethanethioate + L-cysteinyl-[cysteine desulfurase] + A + AMP + 2 H(+) [RHEA:43340]
  Location: Cytoplasm
  Evidence for the pathway: by sequence model

Sub-pathway: 4-methyl-5-(2-phosphoethyl)-thiazole from 5-(2-hydroxyethyl)-4-methylthiazole
Step 1 of 1: Hydroxyethylthiazole kinase, gene thiM (NTHI0540), UniProt Q4QNC8, EC 2.7.1.50
  5-(2-hydroxyethyl)-4-methylthiazole + ATP = 4-methyl-5-(2-phosphooxyethyl)-thiazole + ADP + H(+) [RHEA:24212]
  Cofactors: Mg(2+)
  Function: Catalyzes the phosphorylation of the hydroxyl group of 4-methyl-5-beta-hydroxyethylthiazole (THZ).
  Evidence for the pathway: by sequence model

Sub-pathway: thiamine phosphate from 4-amino-2-methyl-5-diphosphomethylpyrimidine and 4-methyl-5-(2-phosphoethyl)-thiazole
Step 1 of 1: Thiamine-phosphate synthase, gene thiE (NTHI0542), UniProt Q4QNC6, EC 2.5.1.3
  2-[(2R,5Z)-2-carboxy-4-methylthiazol-5(2H)-ylidene]ethyl phosphate + 4-amino-2-methyl-5-(diphosphooxymethyl)pyrimidine + 2 H(+) = thiamine phosphate + CO2 + diphosphate [RHEA:47844]
  2-(2-carboxy-4-methylthiazol-5-yl)ethyl phosphate + 4-amino-2-methyl-5-(diphosphooxymethyl)pyrimidine + 2 H(+) = thiamine phosphate + CO2 + diphosphate [RHEA:47848]
  4-methyl-5-(2-phosphooxyethyl)-thiazole + 4-amino-2-methyl-5-(diphosphooxymethyl)pyrimidine + H(+) = thiamine phosphate + diphosphate [RHEA:22328]
  Cofactors: Mg(2+)
  Function: Condenses 4-methyl-5-(beta-hydroxyethyl)thiazole monophosphate (THZ-P) and 2-methyl-4-amino-5-hydroxymethyl pyrimidine pyrophosphate (HMP-PP) to form thiamine monophosphate (TMP).
  Evidence for the pathway: by sequence model

Pathway: thiamine diphosphate biosynthesis (cofactor biosynthesis) in Haemophilus influenzae (strain 86-028NP).
